RBM25 (Homo sapiens): relations recorded in Comparative Toxicogenomics Database
Gene-to-gene relations here were derived automatically, often by joining two papers through a shared chemical. They need not mean that one gene acts on the other.

RBM25 has its expression controlled by INS [PMID 28628672]; NOG [PMID 27188386]; PIK3CA [PMID 20453058].
RBM25 has its state changed by OGA.
RBM25 is affected by (-)-demecolcine [PMID 23649840]; 1-chloro-2,4-dinitrobenzene; 3-isobutyl-1-methyl-7H-xanthine [PMID 28628672]; 4,4'-sulfonyldiphenol [PMID 28628672]; Arsenic [PMID 35072517]; Delta(9)-tetrahydrocannabinol [PMID 16597638]; FR900359 [PMID 37730182]; Nicotine [PMID 16949557]; Selenium [PMID 19244175]; Vincristine [PMID 23649840]; Vitamin E [PMID 19244175]; Zinc deficiency [PMID 18593933]; aristolochic acid A [PMID 33212167]; benzo[a]pyrene diol epoxide I [PMID 19150397]; bisphenol A [PMID 25047013, 28628672, 29275510, 32156529, 33221593, 35192832]; caffeine [PMID 35688186]; cisplatin [PMID 21858171]; cobalt dichloride [PMID 19376846]; crocidolite asbestos [PMID 25351596]; dexamethasone [PMID 28628672]; dorsomorphin [PMID 27188386]; entinostat [PMID 27188386]; enzyme inhibitor [PMID 23301498]; ethyl methanesulfonate [PMID 23649840]; indometacin [PMID 28628672].
RBM25 is affected by ivermectin [PMID 32959892]; methyl methanesulfonate [PMID 23649840]; piroxicam [PMID 21858171]; ribonucleotide; rotenone [PMID 29955902]; silicon dioxide [PMID 25351596]; testosterone enanthate [PMID 17440010]; trichostatin A [PMID 26272509, 27188386]; valproic acid [PMID 21427059, 23179753, 24383497, 24935251, 26272509, 27188386 and 1 more]; vorinostat [PMID 27188386].